TLE3: innate immunity interactions
Curated in InnateDB. Organism: Homo sapiens.

- APP interacts with TLE3 (physical association). protein array, PMID 21832049